MNXR152463: UDP-glucose:isoflavone 7-O-beta-D-glucosyltransferase

Reaction: UDP (MNXM1102128) + isoflavone 7-O-beta-D-glucoside (MNXM740554) = UDP-alpha-D-glucose (MNXM1364019) + isoflavone (MNXM727228)
Not balanced or not checked.
Compounds:
- UDP (MNXM1102128; chebi:58223), C9H11N2O12P2, charge -3, SMILES O=C1C=CN([C@@H]2O[C@H](COP(=O)([O-])OP(=O)([O-])[O-])[C@@H](O)[C@H]2O)C(=O)N1
- isoflavone 7-O-beta-D-glucoside (MNXM740554; chebi:18174), C21H20O8, charge 0, SMILES O=C1C(C2=CC=CC=C2)=COC2=CC(O[C@@H]3O[C@H](CO)[C@@H](O)[C@H](O)[C@H]3O)=CC=C12
- UDP-alpha-D-glucose (MNXM1364019; chebi:58885), C15H22N2O17P2, charge -2, SMILES O=C1C=CN([C@@H]2O[C@H](COP(=O)([O-])OP(=O)([O-])O[C@H]3O[C@H](CO)[C@@H](O)[C@H](O)[C@H]3O)[C@@H](O)[C@H]2O)C(=O)N1
- isoflavone (MNXM727228; chebi:18220), C15H10O2, charge 0, SMILES O=C1C(C2=CC=CC=C2)=COC2=C1C=CC=C2
EC numbers: 2.4.1.170 (isoflavone 7-O-glucosyltransferase)

The same reaction in each source database:
- KEGG R07332 (UDP-glucose:isoflavone 7-O-beta-D-glucosyltransferase): UDP-glucose + Isoflavone <=> UDP + Isoflavone 7-O-beta-D-glucoside
- ModelSEED rxn05076 (UDP-glucose:isoflavone 7-O-beta-D-glucosyltransferase; R07332): UDP-glucose + Isoflavone = UDP + Isoflavone 7-O-beta-D-glucoside
